A KEGG module

[Required orthologs, block by block]
1. complex of cholera enterotoxin subunit A (ctxA, K10928) + cholera enterotoxin subunit B (ctxB, K10929)
2. heat-stable enterotoxin STa/STI (sta, K16883) or heat-stable enterotoxin STb/STII (stb, K16884)

[Logical definition]
(K10928+K10929) (K16883,K16884)

The module described above: ETEC pathogenicity signature, heat-labile and heat-stable enterotoxins
KEGG module M00576
Type: Signature module
